Category: Slightly
Organism: Homo sapiens
Source: UniProt tissue, tissue

Members (3):
1. CYSLTR2, RNF148, TBC1D7